Mir127 (MGI:MGI:2676812)
GO-CAM causal activity model. Organism: Mus musculus.

Annotated activities:
- Mir127 acts causally upstream of or within response to oxygen levels [PMID 18723672]
- Mir127 acts causally upstream of or within embryonic placenta development (input Rtl1) [PMID 26138477]
- Mir127 acts causally upstream of or within cellular response to leukemia inhibitory factor [PMID 20439489]
- Mir127 acts causally upstream of or within long-term synaptic potentiation [PMID 25858512]
- Mir127 acts causally upstream of or within epigenetic regulation of gene expression (input Rtl1) [PMID 26138477]
- Mir127 acts causally upstream of or within labyrinthine layer development (input Rtl1) [PMID 26138477]
- Mir127 acts causally upstream of or within epigenetic regulation of gene expression [PMID 19126398]